MNXR191921: reaction in the MetaNetX namespace

Reaction: acetyl-CoA (MNXM1104266) + 9 malonyl-CoA (MNXM1106093) + 8 H(+) (MNXM1) + H2O (WATER) = 3,5,7,9,11,13,15,17,19-nonaoxoicosanoate (MNXM1372636) + 9 CO2 (MNXM13) + 10 CoA (MNXM727276)
Mass and charge balanced.
Compounds:
- acetyl-CoA (MNXM1104266; chebi:57288), C23H34N7O17P3S, charge -4, SMILES CC(=O)SCCNC(=O)CCNC(=O)[C@H](O)C(C)(C)COP(=O)([O-])OP(=O)([O-])OC[C@H]1O[C@@H](N2C=NC3=C2N=CN=C3N)[C@H](O)[C@@H]1OP(=O)([O-])[O-]
- malonyl-CoA (MNXM1106093; chebi:57384), C24H33N7O19P3S, charge -5, SMILES CC(C)(COP(=O)([O-])OP(=O)([O-])OC[C@H]1O[C@@H](N2C=NC3=C2N=CN=C3N)[C@H](O)[C@@H]1OP(=O)([O-])[O-])[C@@H](O)C(=O)NCCC(=O)NCCSC(=O)CC(=O)[O-]
- H(+) (MNXM1; mnx:PROTON), H, charge 1, SMILES [H+]
- H2O (WATER; mnx:WATER), H2O, charge 0, SMILES [H]O[H]
- 3,5,7,9,11,13,15,17,19-nonaoxoicosanoate (MNXM1372636; metacycM:CPD-12955), C20H21O11, charge -1, SMILES CC(=O)CC(=O)CC(=O)CC(=O)CC(=O)CC(=O)CC(=O)CC(=O)CC(=O)CC(=O)[O-]
- CO2 (MNXM13; chebi:16526), CO2, charge 0, SMILES O=C=O
- CoA (MNXM727276; chebi:57287), C21H32N7O16P3S, charge -4, SMILES CC(C)(COP(=O)([O-])OP(=O)([O-])OC[C@H]1O[C@@H](N2C=NC3=C2N=CN=C3N)[C@H](O)[C@@H]1OP(=O)([O-])[O-])[C@@H](O)C(=O)NCCC(=O)NCCS

The same reaction in each source database:
- MetaCyc RXN-11975: acetyl-CoA + 9 malonyl-CoA + H2O + 8 H+ => 3,5,7,9,11,13,15,17,19-nonaoxoicosanoate + 10 coenzyme A + 9 CO2
